Gbp4 inhibits Irf7 ubiquitination by Traf6 (Mouse)
GO-CAM causal activity model. Organism: Mus musculus.
Gene products: Gbp4, Irf7, Traf6

Steps, upstream to downstream:
1. molecular function inhibitor activity, enabled by Gbp4 [direct assay: PMID 22095711]
   input: Irf7 [PMID 22095711]
   part of: negative regulation of interferon-alpha production [PMID 22095711]
   directly negatively regulates (-) step 2 (Traf6 ubiquitin protein ligase activity) [direct assay: PMID 22095711]
2. ubiquitin protein ligase activity, enabled by Traf6 [direct assay: PMID 15361868]
   input: Irf7 [PMID 15361868]
   part of: positive regulation of type I interferon production [PMID 15361868]
   directly positively regulates (+) step 3 (Irf7 DNA-binding transcription factor activity, RNA polymerase II-specific) [direct assay: PMID 15361868]
3. DNA-binding transcription factor activity, RNA polymerase II-specific, enabled by Irf7 [direct assay: PMID 22095711, PMID 27129230]
   part of: positive regulation of type I interferon production [PMID 22095711, PMID 27129230]